DKFZP686E07254: pathway-derived functional interactions
Reactome functional interaction network. Organism: Homo sapiens.

DKFZP686E07254 is functionally linked, without direction, to [same complex, shared input] RB1, SUMO1.
DKFZP686E07254 is inhibited by (-) [inhibition] PRAM1.